# Neoplasms
Organism: Homo sapiens
Source: DisGeNet, disease

Members (63):
1. ABCB1, AHR, AKR1B10, APOBEC3A, APOBEC3B, ARHGAP45, ATF2, ATM, BIRC6, BRCA1, CAPN1, CAT, CDKN2A, CITED2, CSF1R, DLC1, DNAJC10, ENOX2, EPHA2, ERCC1, FASN, GLP1R, GPR55, GPX3, GSTO1, GSTT1, HMGA2, HSF1, ID1, IL18, IL1B, IL2, KCNH2, KDM6A, KRAS, LCN2, LIN28A, LIN28B, LTF, MSLN, MYC, NAT1, NOS3, NQO1, OCLN, PDIA3, PLAUR, PLEKHS1, PPARA, PTGS2
2. SKP2, SLC5A5, SOD2, SRF, SST, TERT, TNFRSF10A, TOP1, TRPV1, VDR, VEGFA, WDR74, YY1